nutlin 3 (part 2 of 5)
Homo sapiens, Comparative Toxicogenomics Database, MeSH C482205

- [Dactinomycin co-treated with nutlin 3] results in increased secretion of CRIPT protein (PMID 38460933)
- [Dactinomycin co-treated with nutlin 3] results in increased expression of CRISPLD2 mRNA (PMID 38460933)
- [Dactinomycin co-treated with nutlin 3] results in increased secretion of CRK protein (PMID 38460933)
- [Dactinomycin co-treated with nutlin 3] results in increased secretion of CRKL protein (PMID 38460933)
- [Dactinomycin co-treated with nutlin 3] results in increased expression of CRYAB mRNA (PMID 38460933)
- [Dactinomycin co-treated with nutlin 3] results in increased secretion of CRYAB protein (PMID 38460933)
- [Dactinomycin co-treated with nutlin 3] results in increased secretion of CS protein (PMID 38460933)
- [Dactinomycin co-treated with nutlin 3] results in increased expression of CSDC2 mRNA (PMID 38460933)
- [Dactinomycin co-treated with nutlin 3] results in increased secretion of CSRP1 protein (PMID 38460933)
- [Dactinomycin co-treated with nutlin 3] results in increased expression of CST3 mRNA (PMID 38460933)
- [Dactinomycin co-treated with nutlin 3] results in increased expression of CST3 protein (PMID 38460933)
- [Dactinomycin co-treated with nutlin 3] results in increased expression of CST4 mRNA (PMID 38460933)
- [Dactinomycin co-treated with nutlin 3] results in increased expression of CSTA mRNA (PMID 38460933)
- [Dactinomycin co-treated with nutlin 3] results in increased secretion of CSTB protein (PMID 38460933)
- [Dactinomycin co-treated with nutlin 3] results in increased expression of and results in increased secretion of CTHRC1 protein (PMID 38460933)
- [Dactinomycin co-treated with nutlin 3] results in increased expression of CTHRC1 mRNA (PMID 38460933)
- [Dactinomycin co-treated with nutlin 3] results in increased secretion of CTPS1 protein (PMID 38460933)
- [Dactinomycin co-treated with nutlin 3] results in increased secretion of CTSA protein (PMID 38460933)
- [Dactinomycin co-treated with nutlin 3] results in increased expression of and results in increased secretion of CTSH protein (PMID 38460933)
- [Dactinomycin co-treated with nutlin 3] results in increased expression of CTSH mRNA (PMID 38460933)
- [Dactinomycin co-treated with nutlin 3] results in increased secretion of CTSS protein (PMID 38460933)
- [Dactinomycin co-treated with nutlin 3] results in increased secretion of CUL1 protein (PMID 38460933)
- [Dactinomycin co-treated with nutlin 3] results in increased secretion of CYB5R3 protein (PMID 38460933)
- [Dactinomycin co-treated with nutlin 3] results in increased secretion of CYCS protein (PMID 38460933)
- [Dactinomycin co-treated with nutlin 3] results in increased secretion of CYFIP2 protein (PMID 38460933)
- [Dactinomycin co-treated with nutlin 3] results in increased expression of CYP2S1 protein (PMID 38460933)
- [Dactinomycin co-treated with nutlin 3] results in increased expression of DAB2IP mRNA (PMID 38460933)
- [Dactinomycin co-treated with nutlin 3] results in increased secretion of DAZAP1 protein (PMID 38460933)
- [Dactinomycin co-treated with nutlin 3] results in increased secretion of DBN1 protein (PMID 38460933)
- [Dactinomycin co-treated with nutlin 3] results in increased secretion of DCTN2 protein (PMID 38460933)
- [Dactinomycin co-treated with nutlin 3] results in increased secretion of DDB2 protein (PMID 38460933)
- [Dactinomycin co-treated with nutlin 3] results in increased expression of DDIT3 mRNA (PMID 38460933)
- [Dactinomycin co-treated with nutlin 3] results in increased expression of and results in increased secretion of DDX1 protein (PMID 38460933)
- [Dactinomycin co-treated with nutlin 3] results in increased secretion of DDX39B protein (PMID 38460933)
- [Dactinomycin co-treated with nutlin 3] results in increased secretion of DDX3X protein (PMID 38460933)
- [Dactinomycin co-treated with nutlin 3] results in increased secretion of DDX42 protein (PMID 38460933)
- [Dactinomycin co-treated with nutlin 3] results in increased secretion of DDX5 protein (PMID 38460933)
- [Dactinomycin co-treated with nutlin 3] results in increased secretion of DECR1 protein (PMID 38460933)
- [Dactinomycin co-treated with nutlin 3] results in increased expression of and results in increased secretion of DECR2 protein (PMID 38460933)
- [Dactinomycin co-treated with nutlin 3] results in increased expression of DEF6 mRNA (PMID 38460933)
- [Dactinomycin co-treated with nutlin 3] results in increased expression of DEFB1 mRNA (PMID 38460933)
- [Dactinomycin co-treated with nutlin 3] results in increased expression of DENND2D mRNA (PMID 38460933)
- [Dactinomycin co-treated with nutlin 3] results in increased secretion of DFFA protein (PMID 38460933)
- [Dactinomycin co-treated with nutlin 3] results in increased expression of DGKA mRNA (PMID 38460933)
- [Dactinomycin co-treated with nutlin 3] results in increased expression of DHRS7 mRNA (PMID 38460933)
- [Dactinomycin co-treated with nutlin 3] results in increased expression of DHRS7 protein (PMID 38460933)
- [Dactinomycin co-treated with nutlin 3] results in increased secretion of DHX15 protein (PMID 38460933)
- [Dactinomycin co-treated with nutlin 3] results in increased secretion of DHX9 protein (PMID 38460933)
- [Dactinomycin co-treated with nutlin 3] results in increased expression of DNAH10 mRNA (PMID 38460933)
- [Dactinomycin co-treated with nutlin 3] results in increased secretion of DNAJA1 protein (PMID 38460933)
- [Dactinomycin co-treated with nutlin 3] results in increased secretion of DNAJA2 protein (PMID 38460933)
- [Dactinomycin co-treated with nutlin 3] results in increased secretion of DNAJB1 protein (PMID 38460933)
- [Dactinomycin co-treated with nutlin 3] results in increased secretion of DNAJB12 protein (PMID 38460933)
- [Dactinomycin co-treated with nutlin 3] results in increased expression of DNAJB5 mRNA (PMID 38460933)
- [Dactinomycin co-treated with nutlin 3] results in increased secretion of DNPEP protein (PMID 38460933)
- [Dactinomycin co-treated with nutlin 3] results in increased expression of DOC2B mRNA (PMID 38460933)
- [Dactinomycin co-treated with nutlin 3] results in increased expression of DOCK8 mRNA (PMID 38460933)
- [Dactinomycin co-treated with nutlin 3] results in increased expression of and results in increased secretion of DPYSL4 protein (PMID 38460933)
- [Dactinomycin co-treated with nutlin 3] results in increased expression of DPYSL4 mRNA (PMID 38460933)
- [Dactinomycin co-treated with nutlin 3] results in increased expression of DQX1 mRNA (PMID 38460933)
- [Dactinomycin co-treated with nutlin 3] results in increased expression of DRAXIN mRNA (PMID 38460933)
- [Dactinomycin co-treated with nutlin 3] results in increased secretion of DRAXIN protein (PMID 38460933)
- [Dactinomycin co-treated with nutlin 3] results in increased secretion of DRG1 protein (PMID 38460933)
- [Dactinomycin co-treated with nutlin 3] results in increased expression of DSC3 mRNA (PMID 38460933)
- [Dactinomycin co-treated with nutlin 3] results in increased expression of DSEL mRNA (PMID 38460933)
- [Dactinomycin co-treated with nutlin 3] results in increased secretion of DSTN protein (PMID 38460933)
- [Dactinomycin co-treated with nutlin 3] results in increased expression of DTX4 mRNA (PMID 38460933)
- [Dactinomycin co-treated with nutlin 3] results in increased secretion of DTYMK protein (PMID 38460933)
- [Dactinomycin co-treated with nutlin 3] results in increased expression of DUSP13 mRNA (PMID 38460933)
- [Dactinomycin co-treated with nutlin 3] results in increased expression of DUSP14 mRNA (PMID 38460933)
- [Dactinomycin co-treated with nutlin 3] results in increased expression of DUSP15 mRNA (PMID 38460933)
- [Dactinomycin co-treated with nutlin 3] results in increased secretion of DUSP23 protein (PMID 38460933)
- [Dactinomycin co-treated with nutlin 3] results in increased secretion of DYNLL2 protein (PMID 38460933)
- [Dactinomycin co-treated with nutlin 3] results in increased secretion of DYNLRB1 protein (PMID 38460933)
- [Dactinomycin co-treated with nutlin 3] results in increased expression of EBI3 mRNA (PMID 38460933)
- [Dactinomycin co-treated with nutlin 3] results in increased secretion of ECH1 protein (PMID 38460933)
- [Dactinomycin co-treated with nutlin 3] results in increased secretion of ECHDC1 protein (PMID 38460933)
- [Dactinomycin co-treated with nutlin 3] results in increased expression of ECM1 mRNA (PMID 38460933)
- [Dactinomycin co-treated with nutlin 3] results in increased secretion of ECPAS protein (PMID 38460933)
- [Dactinomycin co-treated with nutlin 3] results in increased expression of EDA2R mRNA (PMID 38460933)
- [Dactinomycin co-treated with nutlin 3] results in increased expression of EDNRA mRNA (PMID 38460933)
- [Dactinomycin co-treated with nutlin 3] results in increased secretion of EEF1A1 protein (PMID 38460933)
- [Dactinomycin co-treated with nutlin 3] results in increased secretion of EEF1B2 protein (PMID 38460933)
- [Dactinomycin co-treated with nutlin 3] results in increased secretion of EEF1D protein (PMID 38460933)
- [Dactinomycin co-treated with nutlin 3] results in increased secretion of EEF1G protein (PMID 38460933)
- [Dactinomycin co-treated with nutlin 3] results in increased secretion of EEF2 protein (PMID 38460933)
- [Dactinomycin co-treated with nutlin 3] results in increased secretion of EFHD2 protein (PMID 38460933)
- [Dactinomycin co-treated with nutlin 3] results in increased secretion of EFL1 protein (PMID 38460933)
- [Dactinomycin co-treated with nutlin 3] results in increased expression of EFNB1 mRNA (PMID 38460933)
- [Dactinomycin co-treated with nutlin 3] results in increased secretion of EFTUD2 protein (PMID 38460933)
- [Dactinomycin co-treated with nutlin 3] results in increased expression of EGR2 mRNA (PMID 38460933)
- [Dactinomycin co-treated with nutlin 3] results in increased secretion of EHD2 protein (PMID 38460933)
- [Dactinomycin co-treated with nutlin 3] results in increased secretion of EIF2A protein (PMID 38460933)
- [Dactinomycin co-treated with nutlin 3] results in increased secretion of EIF2B1 protein (PMID 38460933)
- [Dactinomycin co-treated with nutlin 3] results in increased secretion of EIF2S2 protein (PMID 38460933)
- [Dactinomycin co-treated with nutlin 3] results in increased secretion of EIF3F protein (PMID 38460933)
- [Dactinomycin co-treated with nutlin 3] results in increased secretion of EIF3G protein (PMID 38460933)
- [Dactinomycin co-treated with nutlin 3] results in increased secretion of EIF3J protein (PMID 38460933)
- [Dactinomycin co-treated with nutlin 3] results in increased secretion of EIF4A2 protein (PMID 38460933)
- [Dactinomycin co-treated with nutlin 3] results in increased secretion of EIF4E protein (PMID 38460933)
- [Dactinomycin co-treated with nutlin 3] results in increased secretion of EIF4G1 protein (PMID 38460933)
- [Dactinomycin co-treated with nutlin 3] results in increased secretion of EIF5A protein (PMID 38460933)
- [Dactinomycin co-treated with nutlin 3] results in increased secretion of EIF6 protein (PMID 38460933)
- [Dactinomycin co-treated with nutlin 3] results in increased secretion of ELOB protein (PMID 38460933)
- [Dactinomycin co-treated with nutlin 3] results in increased secretion of ELOC protein (PMID 38460933)
- [Dactinomycin co-treated with nutlin 3] results in increased expression of ELOVL3 mRNA (PMID 38460933)
- [Dactinomycin co-treated with nutlin 3] results in increased expression of EN2 mRNA (PMID 38460933)
- [Dactinomycin co-treated with nutlin 3] results in increased expression of ENC1 mRNA (PMID 38460933)
- [Dactinomycin co-treated with nutlin 3] results in increased expression of ENHO mRNA (PMID 38460933)
- [Dactinomycin co-treated with nutlin 3] results in increased secretion of ENO2 protein (PMID 38460933)
- [Dactinomycin co-treated with nutlin 3] results in increased secretion of ENOPH1 protein (PMID 38460933)
- [Dactinomycin co-treated with nutlin 3] results in increased expression of EOMES mRNA (PMID 38460933)
- [Dactinomycin co-treated with nutlin 3] results in increased expression of EPHA2 protein (PMID 38460933)
- [Dactinomycin co-treated with nutlin 3] results in increased expression of EPHB4 mRNA (PMID 38460933)
- [Dactinomycin co-treated with nutlin 3] results in increased secretion of EPHB4 protein (PMID 38460933)
- [Dactinomycin co-treated with nutlin 3] results in increased secretion of EPHX1 protein (PMID 38460933)
- [Dactinomycin co-treated with nutlin 3] results in increased expression of EPPK1 mRNA (PMID 38460933)
- [Dactinomycin co-treated with nutlin 3] results in increased secretion of EPS15L1 protein (PMID 38460933)
- [Dactinomycin co-treated with nutlin 3] results in increased secretion of EPS8L2 protein (PMID 38460933)
- [Dactinomycin co-treated with nutlin 3] results in increased expression of ERAP1 protein (PMID 38460933)
- [Dactinomycin co-treated with nutlin 3] results in increased expression of ERAP2 mRNA (PMID 38460933)
- [Dactinomycin co-treated with nutlin 3] results in increased secretion of ESD protein (PMID 38460933)
- [Dactinomycin co-treated with nutlin 3] results in increased secretion of ETF1 protein (PMID 38460933)
- [Dactinomycin co-treated with nutlin 3] results in increased secretion of ETFA protein (PMID 38460933)
- [Dactinomycin co-treated with nutlin 3] results in increased secretion of ETFB protein (PMID 38460933)
- [Dactinomycin co-treated with nutlin 3] results in increased secretion of ETHE1 protein (PMID 38460933)
- [Dactinomycin co-treated with nutlin 3] results in increased expression of ETV7 mRNA (PMID 38460933)
- [Dactinomycin co-treated with nutlin 3] results in increased secretion of EWSR1 protein (PMID 38460933)
- [Dactinomycin co-treated with nutlin 3] results in increased expression of EXOC3L2 mRNA (PMID 38460933)
- [Dactinomycin co-treated with nutlin 3] results in increased secretion of EXOSC6 protein (PMID 38460933)
- [Dactinomycin co-treated with nutlin 3] results in increased secretion of EXOSC8 protein (PMID 38460933)
- [Dactinomycin co-treated with nutlin 3] results in increased expression of F2RL2 mRNA (PMID 38460933)
- [Dactinomycin co-treated with nutlin 3] results in increased secretion of FABP5 protein (PMID 38460933)
- [Dactinomycin co-treated with nutlin 3] results in increased expression of FABP6 mRNA (PMID 38460933)
- [Dactinomycin co-treated with nutlin 3] results in increased expression of FADS3 mRNA (PMID 38460933)
- [Dactinomycin co-treated with nutlin 3] results in increased expression of FAM105A mRNA (PMID 38460933)
- [Dactinomycin co-treated with nutlin 3] results in increased secretion of FAM114A1 protein (PMID 38460933)
- [Dactinomycin co-treated with nutlin 3] results in increased secretion of FAM114A2 protein (PMID 38460933)
- [Dactinomycin co-treated with nutlin 3] results in increased expression of FAM127C mRNA (PMID 38460933)
- [Dactinomycin co-treated with nutlin 3] results in increased expression of FAM134B mRNA (PMID 38460933)
- [Dactinomycin co-treated with nutlin 3] results in increased expression of FAM13C mRNA (PMID 38460933)
- [Dactinomycin co-treated with nutlin 3] results in increased expression of FAM149A mRNA (PMID 38460933)
- [Dactinomycin co-treated with nutlin 3] results in increased expression of FAM198B mRNA (PMID 38460933)
- [Dactinomycin co-treated with nutlin 3] results in increased expression of FAM210B mRNA (PMID 38460933)
- [Dactinomycin co-treated with nutlin 3] results in increased expression of FAM212A mRNA (PMID 38460933)
- [Dactinomycin co-treated with nutlin 3] results in increased expression of FAM214A mRNA (PMID 38460933)
- [Dactinomycin co-treated with nutlin 3] results in increased expression of FAM43A mRNA (PMID 38460933)
- [Dactinomycin co-treated with nutlin 3] results in increased expression of FAM43B mRNA (PMID 38460933)
- [Dactinomycin co-treated with nutlin 3] results in increased expression of FAM46A mRNA (PMID 38460933)
- [Dactinomycin co-treated with nutlin 3] results in increased expression of FAM46C mRNA (PMID 38460933)
- [Dactinomycin co-treated with nutlin 3] results in increased secretion of FAM50B protein (PMID 38460933)
- [Dactinomycin co-treated with nutlin 3] results in increased expression of FAM83H mRNA (PMID 38460933)
- [Dactinomycin co-treated with nutlin 3] results in increased secretion of FAM98A protein (PMID 38460933)
- [Dactinomycin co-treated with nutlin 3] results in increased expression of FAM98C mRNA (PMID 38460933)
- [Dactinomycin co-treated with nutlin 3] results in increased secretion of FARSB protein (PMID 38460933)
- [Dactinomycin co-treated with nutlin 3] results in increased expression of FAS mRNA (PMID 38460933)
- [Dactinomycin co-treated with nutlin 3] results in increased secretion of FAS protein (PMID 38460933)
- nutlin 3 promotes the reaction [FAS protein binds to FASLG protein] (PMID 21509038)
- [nutlin 3 promotes the reaction [FAS protein binds to FASLG protein]] which results in increased susceptibility to Cisplatin (PMID 21509038)
- nutlin 3 promotes the reaction [TP53 protein results in increased expression of FAS protein] (PMID 21509038)
- [Dactinomycin co-treated with nutlin 3] results in increased secretion of FASN protein (PMID 38460933)
- [Dactinomycin co-treated with nutlin 3] results in increased expression of FBLN5 mRNA (PMID 38460933)
- [Dactinomycin co-treated with nutlin 3] results in increased expression of FBXO2 mRNA (PMID 38460933)
- [Dactinomycin co-treated with nutlin 3] results in increased secretion of FBXO2 protein (PMID 38460933)
- [Dactinomycin co-treated with nutlin 3] results in increased expression of FBXO22 protein (PMID 38460933)
- [Dactinomycin co-treated with nutlin 3] results in increased expression of and results in increased secretion of FDXR protein (PMID 38460933)
- [Dactinomycin co-treated with nutlin 3] results in increased expression of FECH protein (PMID 38460933)
- [Dactinomycin co-treated with nutlin 3] results in increased expression of FEZ1 mRNA (PMID 38460933)
- [Dactinomycin co-treated with nutlin 3] results in increased expression of FGD3 mRNA (PMID 38460933)
- [Dactinomycin co-treated with nutlin 3] results in increased expression of FGF18 mRNA (PMID 38460933)
- [Dactinomycin co-treated with nutlin 3] results in increased expression of FGFBP3 mRNA (PMID 38460933)
- [Dactinomycin co-treated with nutlin 3] results in increased secretion of FHL2 protein (PMID 38460933)
- [Dactinomycin co-treated with nutlin 3] results in increased secretion of FIP1L1 protein (PMID 38460933)
- [Dactinomycin co-treated with nutlin 3] results in increased expression of FITM2 mRNA (PMID 38460933)
- [Dactinomycin co-treated with nutlin 3] results in increased secretion of FKBP1A protein (PMID 38460933)
- [Dactinomycin co-treated with nutlin 3] results in increased secretion of FKBP3 protein (PMID 38460933)
- [Dactinomycin co-treated with nutlin 3] results in increased secretion of FKBP4 protein (PMID 38460933)
- [Dactinomycin co-treated with nutlin 3] results in increased expression of FLNC mRNA (PMID 38460933)
- [Dactinomycin co-treated with nutlin 3] results in increased secretion of FLNC protein (PMID 38460933)
- [Dactinomycin co-treated with nutlin 3] results in increased expression of FLYWCH1 mRNA (PMID 38460933)
- [Dactinomycin co-treated with nutlin 3] results in increased expression of and results in increased secretion of FN3KRP protein (PMID 38460933)
- [Dactinomycin co-treated with nutlin 3] results in increased expression of FNDC4 mRNA (PMID 38460933)
- [Dactinomycin co-treated with nutlin 3] results in increased expression of FNDC5 mRNA (PMID 38460933)
- [Dactinomycin co-treated with nutlin 3] results in increased expression of FOXD3 mRNA (PMID 38460933)
- [Dactinomycin co-treated with nutlin 3] results in increased expression of FOXS1 mRNA (PMID 38460933)
- [Dactinomycin co-treated with nutlin 3] results in increased expression of FRMPD1 mRNA (PMID 38460933)
- [Dactinomycin co-treated with nutlin 3] results in increased expression of FRZB mRNA (PMID 38460933)
- [Dactinomycin co-treated with nutlin 3] results in increased secretion of FTSJ3 protein (PMID 38460933)
- [Dactinomycin co-treated with nutlin 3] results in increased secretion of FUBP1 protein (PMID 38460933)
- [Dactinomycin co-treated with nutlin 3] results in increased secretion of FUBP3 protein (PMID 38460933)
- [Dactinomycin co-treated with nutlin 3] results in increased secretion of FXN protein (PMID 38460933)
- [Dactinomycin co-treated with nutlin 3] results in increased expression of FXYD3 mRNA (PMID 38460933)
- [Dactinomycin co-treated with nutlin 3] results in increased secretion of G3BP2 protein (PMID 38460933)
- [Dactinomycin co-treated with nutlin 3] results in increased secretion of G6PD protein (PMID 38460933)
- [Dactinomycin co-treated with nutlin 3] results in increased expression of GAA mRNA (PMID 38460933)
- [Dactinomycin co-treated with nutlin 3] results in increased expression of GABRD mRNA (PMID 38460933)
- [Dactinomycin co-treated with nutlin 3] results in increased expression of GADD45A mRNA (PMID 38460933)
- [Dactinomycin co-treated with nutlin 3] results in increased secretion of GALK1 protein (PMID 38460933)
- [Dactinomycin co-treated with nutlin 3] results in increased expression of GALNT5 mRNA (PMID 38460933)
- [Dactinomycin co-treated with nutlin 3] results in increased expression of GALNT9 mRNA (PMID 38460933)
- [Dactinomycin co-treated with nutlin 3] results in increased secretion of GAPDH protein (PMID 38460933)
- [Dactinomycin co-treated with nutlin 3] results in increased secretion of GARS1 protein (PMID 38460933)
- [Dactinomycin co-treated with nutlin 3] results in increased expression of GAST mRNA (PMID 38460933)
- [Dactinomycin co-treated with nutlin 3] results in increased expression of GATA2 mRNA (PMID 38460933)
- [Dactinomycin co-treated with nutlin 3] results in increased secretion of GBE1 protein (PMID 38460933)
- [Dactinomycin co-treated with nutlin 3] results in increased secretion of GCFC2 protein (PMID 38460933)
- [Dactinomycin co-treated with nutlin 3] results in increased expression of GCH1 mRNA (PMID 38460933)
- [Dactinomycin co-treated with nutlin 3] results in increased secretion of GCLC protein (PMID 38460933)
- [Dactinomycin co-treated with nutlin 3] results in increased secretion of GCLM protein (PMID 38460933)
- [Dactinomycin co-treated with nutlin 3] results in increased secretion of GCSH protein (PMID 38460933)
- [Dactinomycin co-treated with nutlin 3] results in increased expression of GDF15 mRNA (PMID 38460933)
- [Dactinomycin co-treated with nutlin 3] results in increased secretion of GDI1 protein (PMID 38460933)
- [Dactinomycin co-treated with nutlin 3] results in increased secretion of GDI2 protein (PMID 38460933)
- [Dactinomycin co-treated with nutlin 3] results in increased expression of GDPD1 mRNA (PMID 38460933)
- [Dactinomycin co-treated with nutlin 3] results in increased secretion of GET3 protein (PMID 38460933)
- [Dactinomycin co-treated with nutlin 3] results in increased secretion of GFPT1 protein (PMID 38460933)
- [Dactinomycin co-treated with nutlin 3] results in increased expression of GFRA1 protein (PMID 38460933)
- [Dactinomycin co-treated with nutlin 3] results in increased expression of GGT6 mRNA (PMID 38460933)
- [Dactinomycin co-treated with nutlin 3] results in increased expression of GGT8P mRNA (PMID 38460933)
- [Dactinomycin co-treated with nutlin 3] results in increased secretion of GINS3 protein (PMID 38460933)
- [Dactinomycin co-treated with nutlin 3] results in increased expression of GIPR mRNA (PMID 38460933)
- [Dactinomycin co-treated with nutlin 3] results in increased secretion of GIT1 protein (PMID 38460933)
- [Dactinomycin co-treated with nutlin 3] results in increased expression of GJA3 mRNA (PMID 38460933)
- [Dactinomycin co-treated with nutlin 3] results in increased expression of GJB3 mRNA (PMID 38460933)
- [Dactinomycin co-treated with nutlin 3] results in increased expression of GJD3 mRNA (PMID 38460933)
- [Dactinomycin co-treated with nutlin 3] results in increased expression of GKN2 mRNA (PMID 38460933)
- [Dactinomycin co-treated with nutlin 3] results in increased expression of GLIPR2 mRNA (PMID 38460933)
- [Dactinomycin co-treated with nutlin 3] results in increased secretion of GLS protein (PMID 38460933)
- [Dactinomycin co-treated with nutlin 3] results in increased expression of GLS2 mRNA (PMID 38460933)
- [Dactinomycin co-treated with nutlin 3] results in increased expression of and results in increased secretion of GM2A protein (PMID 38460933)
- [Dactinomycin co-treated with nutlin 3] results in increased expression of GM2A mRNA (PMID 38460933)
- [Dactinomycin co-treated with nutlin 3] results in increased expression of GMFG mRNA (PMID 38460933)
- [Dactinomycin co-treated with nutlin 3] results in increased expression of GNA14 mRNA (PMID 38460933)
- [Dactinomycin co-treated with nutlin 3] results in increased expression of GNMT mRNA (PMID 38460933)
- [Dactinomycin co-treated with nutlin 3] results in increased secretion of GORASP2 protein (PMID 38460933)
- [Dactinomycin co-treated with nutlin 3] results in increased secretion of GOT2 protein (PMID 38460933)
- [Dactinomycin co-treated with nutlin 3] results in increased expression of GPD1L mRNA (PMID 38460933)
- [Dactinomycin co-treated with nutlin 3] results in increased expression of GPR153 mRNA (PMID 38460933)
- [Dactinomycin co-treated with nutlin 3] results in increased expression of GPR3 mRNA (PMID 38460933)
- [Dactinomycin co-treated with nutlin 3] results in increased expression of GPR87 mRNA (PMID 38460933)
- [Dactinomycin co-treated with nutlin 3] results in increased secretion of GPRC5A protein (PMID 38460933)
- [Dactinomycin co-treated with nutlin 3] results in increased expression of GPX1 mRNA (PMID 38460933)
- nutlin 3 inhibits the reaction [[Ascorbic Acid co-treated with Zinc Acetate co-treated with motexafin gadolinium] results in decreased expression of GPX1 mRNA] (PMID 20530418)
- [Dactinomycin co-treated with nutlin 3] results in increased expression of GPX3 mRNA (PMID 38460933)
- [Dactinomycin co-treated with nutlin 3] results in increased expression of GRAMD3 mRNA (PMID 38460933)
- [Dactinomycin co-treated with nutlin 3] results in increased expression of GRHL3 mRNA (PMID 38460933)
- [Dactinomycin co-treated with nutlin 3] results in increased secretion of GRHPR protein (PMID 38460933)
- [Dactinomycin co-treated with nutlin 3] results in increased expression of GRIN3B mRNA (PMID 38460933)
- [Dactinomycin co-treated with nutlin 3] results in increased expression of GRM8 mRNA (PMID 38460933)
- [Dactinomycin co-treated with nutlin 3] results in increased secretion of GSK3A protein (PMID 38460933)
- [Dactinomycin co-treated with nutlin 3] results in increased secretion of GSPT1 protein (PMID 38460933)
- [Dactinomycin co-treated with nutlin 3] results in increased expression of and results in increased secretion of GSS protein (PMID 38460933)
- [Dactinomycin co-treated with nutlin 3] results in increased secretion of GSTP1 protein (PMID 38460933)
- [Dactinomycin co-treated with nutlin 3] results in increased secretion of GYG1 protein (PMID 38460933)
- [Dactinomycin co-treated with nutlin 3] results in increased secretion of H1-0 protein (PMID 38460933)
- [Dactinomycin co-treated with nutlin 3] results in increased secretion of H1-10 protein (PMID 38460933)
- [Dactinomycin co-treated with nutlin 3] results in increased secretion of H1-3 protein (PMID 38460933)
- [Dactinomycin co-treated with nutlin 3] results in increased secretion of H1-5 protein (PMID 38460933)
- [Dactinomycin co-treated with nutlin 3] results in increased expression of H19 mRNA (PMID 38460933)
- [Dactinomycin co-treated with nutlin 3] results in increased secretion of H2AC20 protein (PMID 38460933)
- [Dactinomycin co-treated with nutlin 3] results in increased secretion of H2AZ2 protein (PMID 38460933)
- [Dactinomycin co-treated with nutlin 3] results in increased secretion of H4C1 protein (PMID 38460933)
- [Dactinomycin co-treated with nutlin 3] results in increased secretion of HADHA protein (PMID 38460933)
- [Dactinomycin co-treated with nutlin 3] results in increased secretion of HAGH protein (PMID 38460933)
- [Dactinomycin co-treated with nutlin 3] results in increased expression of HAND1 mRNA (PMID 38460933)
- [Dactinomycin co-treated with nutlin 3] results in increased secretion of HARS1 protein (PMID 38460933)
- [Dactinomycin co-treated with nutlin 3] results in increased secretion of HBA1 protein (PMID 38460933)
- [Dactinomycin co-treated with nutlin 3] results in increased expression of HCN4 mRNA (PMID 38460933)
- [Dactinomycin co-treated with nutlin 3] results in increased secretion of HEBP1 protein (PMID 38460933)
- [Dactinomycin co-treated with nutlin 3] results in increased expression of HES6 mRNA (PMID 38460933)
